Mescaline biosynthesis, tyrosine => mescaline
KEGG module M01072
Type: Pathway module

Reaction steps
Step 1: L-Tyrosine => 3,4-Dihydroxy-L-phenylalanine. L-Tyrosine + NADPH + Oxygen + H+ <=> 3,4-Dihydroxy-L-phenylalanine + NADP+ + H2O (R13031, EC 1.14.-.-); catalysed by tyrosine hydroxylase / L-DOPA oxygenase (CYP76AD1, K26037).
Step 2: 3,4-Dihydroxy-L-phenylalanine => Dopamine. 3,4-Dihydroxy-L-phenylalanine <=> Dopamine + CO2 (R02080, EC 4.1.1.25, 4.1.1.28); catalysed by L-tyrosine/L-DOPA decarboxylase (TYDC, K29212).
Step 3: From the substrate of step 1: L-Tyrosine => Tyramine. L-Tyrosine <=> Tyramine + CO2 (R00736, EC 4.1.1.25, 4.1.1.28); catalysed by L-tyrosine/L-DOPA decarboxylase (TYDC, K29212).
Step 4: Tyramine => Dopamine. Tyramine + NADPH + Oxygen + H+ <=> Dopamine + NADP+ + H2O (R13731); catalysed by tyramine/3-methoxytyramine hydroxylase (CYP76AD131, K29214).
Step 5: Dopamine => 3-Methoxytyramine. S-Adenosyl-L-methionine + Dopamine <=> S-Adenosyl-L-homocysteine + 3-Methoxytyramine (R04301, EC 2.1.1.6).
Step 6: 3-Methoxytyramine => 3-Methoxy-4,5-dihydroxyphenethylamine. 3-Methoxytyramine + NADPH + Oxygen + H+ <=> 3-Methoxy-4,5-dihydroxyphenethylamine + NADP+ + H2O (R13732); catalysed by tyramine/3-methoxytyramine hydroxylase (CYP76AD131, K29214).
Step 7: 3-Methoxy-4,5-dihydroxyphenethylamine => 3,5-Dimethoxy-4-hydroxyphenethylamine. 3-Methoxy-4,5-dihydroxyphenethylamine + S-Adenosyl-L-methionine <=> 3,5-Dimethoxy-4-hydroxyphenethylamine + S-Adenosyl-L-homocysteine (R13733).
Step 8: 3,5-Dimethoxy-4-hydroxyphenethylamine => Mescaline. 3,5-Dimethoxy-4-hydroxyphenethylamine + S-Adenosyl-L-methionine <=> Mescaline + S-Adenosyl-L-homocysteine (R13734).

Required orthologs, block by block
Step 1: tyrosine hydroxylase / L-DOPA oxygenase (CYP76AD1, K26037)
Step 2: L-tyrosine/L-DOPA decarboxylase (TYDC, K29212)
Step 3: tyramine/3-methoxytyramine hydroxylase (CYP76AD131, K29214)
Step 4: dopamine/3-methoxy-4,5-dihydroxyphenethylamine O-methyltransferase (OMT2_6, K29215)
Step 5: 3,5-dimethoxy-4-hydroxyphenethylamine/3-methoxy-4,5-dihydroxyphenethylamine 4-O-methyltransferase (OMT10, K29216)

Logical definition
K26037 K29212 K29214 K29215 K29216

Pathways
  Biosynthesis of various alkaloids (map00996)
  Metabolic pathways (map01100)
  Biosynthesis of secondary metabolites (map01110)
